MNXR184805: NADPH:quinone reductase

Reaction: H(+) + 2 a quinone + NADPH = NADP(+) + 2 a 1,4-benzosemiquinone
Mass and charge balanced.
Compounds:
- H(+) (MNXM1; mnx:PROTON), H, charge 1, SMILES [H+]
- a quinone (MNXM2499; metacycM:Quinones), C6O2*4, charge 0, SMILES [*]C1=C([*])C(=O)C([*])=C([*])C1=O
- NADPH (MNXM738702; chebi:57783), C21H26N7O17P3, charge -4, SMILES NC(=O)C1=CN([C@@H]2O[C@H](COP(=O)([O-])OP(=O)([O-])OC[C@H]3O[C@@H](N4C=NC5=C4N=CN=C5N)[C@H](OP(=O)([O-])[O-])[C@@H]3O)[C@@H](O)[C@H]2O)C=CC1
- NADP(+) (MNXM5; chebi:58349), C21H25N7O17P3, charge -3, SMILES NC(=O)C1=CC=C[N+]([C@@H]2O[C@H](COP(=O)([O-])OP(=O)([O-])OC[C@H]3O[C@@H](N4C=NC5=C4N=CN=C5N)[C@H](OP(=O)([O-])[O-])[C@@H]3O)[C@@H](O)[C@H]2O)=C1
- a 1,4-benzosemiquinone (MNXM730657; chebi:134225), C6HO2*4, charge 0, SMILES [*]C1=C([*])C(O)=C([*])C([*])=C1[O]
EC numbers: 1.6.5.5 (NADPH:quinone reductase)

The same reaction in each source database:
- ModelSEED rxn42810: NADPH + H+ + 2 Quinones = NADP + 2 Semiquinones
